Decrease, Adenosine triphosphate pool leads to Decrease, Cell proliferation
Key event relationship 2204, AOP-Wiki
Upstream event: Decrease, Adenosine triphosphate pool
Downstream event: Decrease, Cell proliferation

Taxa (evidence): zebrafish (high), human (high)
Life stages: Embryo (high)
Sex: Unspecific (high)

Part of:
- Uncoupling of oxidative phosphorylation leading to  growth inhibition via decreased cell proliferation (AOP 263)
- Mitochondrial complex III antagonism leading to growth inhibition (1) (AOP 286)
- Mitochondrial ATP synthase antagonism leading to growth inhibition (1) (AOP 290)
- Increase in reactive oxygen species leading to growth inhibition via lipid peroxidation and decreased cell proliferation (AOP 326)
- Increase in reactive oxygen species leading to growth inhibition via protein oxidation and decreased cell proliferation (AOP 332)
- Excessive reactive oxygen species leading to growth inhibition via fatty acid oxidation and reduced cell proliferation (AOP 601)

Description:
This key event relationship describes reduced adenosine triphosphate (ATP) supply leading to reduced cell proliferation (cell growth, division or a combination of these).

Weight of evidence:
The overall evidence supporting Relationship 2204 is considered moderate.

Biological plausibility:
The biological plausibility of Relationship 2204 is considered high.
Rationale: Cell proliferation is a well-known ATP-dependent process. Cell division processes, such as the mitotic cell cycle uses ATP for chromosome movements and DNA replication (Kingston 1999). The synthetic processes of major cellular components that are necessary for cell structure and growth, such as proteins and lipids, also require sufficient ATP supply (Bonora 2012). Depletion of ATP therefore has a negative impact on these processes.

Empirical evidence:
The empirical support of Relationship 2204 is considered moderate.
Evidence:
- Incidence concordance: Exposure of human HeLa cells to 50 µM of the uncoupler CCCP for 1h led to 25% reduction in ATP, whereas a non-significant reduction in cell proliferation (Koczor 2009).
- Incidence concordance: Exposure of human RD cells to 20 µM of the uncoupler CCCP for 2h led to 20% ATP depletion, whereas a non-significant decrease in cell proliferation (Kuruvilla 2003).
- Incidence concordance: Exposure of human SE480 cells to 150 µM of the uncoupler flavanoid morin for 48h led to 35% ATP depletion and 35% reduction in cell proliferation (Sithara 2017).

Uncertainties and inconsistencies:
There are currently no inconsistencies based on the supporting literature.

Quantitative understanding:
The quantitative understanding of Relationship 2204 is moderate.
Rationale: Quantitative relationships between total ATP and cell proliferation have been extensively investigated (Ahmann 1987; Crouch 1993). In general, a monotonic positive relationship can be assumed for the two events, albeit the actual quantitative relationship can vary across biological systems (e.g. cell types and species). It has also been suggested that a threshold of ATP depletion (85-90% compared to normal status) may exist to determine whether proliferation arrest (<85-90%) or cell death (>85-90%) will be triggered in mammals (Nieminen 1994).

Taxonomic applicability:
Taxonomic applicability
Relationship 2204 is considered applicable to all eukaryotes, as ATP and cell proliferation are known to be tightly coupled in animals, plants and some microorganisms.
Sex applicability
Relationship 2204 is considered applicable to all sexes, as ATP-dependent cell proliferation are used by both males and females in eukaryotes.
Life-stage applicability
Relationship 2204 is considered applicable to all life stages, as ATP-dependent cell proliferation is an essential process for an organism throughout the entire life.

References:
Ahmann FR, Garewal HS, Schifman R, Celniker A, Rodney S. 1987. Intracellular adenosine triphosphate as a measure of human tumor cell viability and drug modulated growth. In Vitro Cellular & Developmental Biology 23:474-480. DOI: 10.1007/BF02628417.
Bonora M, Patergnani S, Rimessi A, De Marchi E, Suski JM, Bononi A, Giorgi C, Marchi S, Missiroli S, Poletti F, Wieckowski MR, Pinton P. 2012. ATP synthesis and storage. Purinergic Signalling 8:343-357. DOI: 10.1007/s11302-012-9305-8.
Crouch SPM, Kozlowski R, Slater KJ, Fletcher J. 1993. The use of ATP bioluminescence as a measure of cell proliferation and cytotoxicity. Journal of Immunological Methods 160:81-88. DOI: https://doi.org/10.1016/0022-1759(93)90011-U.
Kingston RE, Narlikar GJ. 1999. ATP-dependent remodeling and acetylation as regulators of chromatin fluidity. Genes Dev 13:2339-2352. DOI: 10.1101/gad.13.18.2339.
Koczor CA, Shokolenko IN, Boyd AK, Balk SP, Wilson GL, Ledoux SP. 2009. Mitochondrial DNA damage initiates a cell cycle arrest by a Chk2-associated mechanism in mammalian cells. J Biol Chem 284:36191-36201. DOI: 10.1074/jbc.M109.036020.
Kuruvilla S, Qualls CW, Jr., Tyler RD, Witherspoon SM, Benavides GR, Yoon LW, Dold K, Brown RH, Sangiah S, Morgan KT. 2003. Effects of minimally toxic levels of carbonyl cyanide P-(trifluoromethoxy) phenylhydrazone (FCCP), elucidated through differential gene expression with biochemical and morphological correlations. Toxicol Sci 73:348-361. DOI: 10.1093/toxsci/kfg084.
Nieminen AL, Saylor AK, Herman B, Lemasters JJ. 1994. ATP depletion rather than mitochondrial depolarization mediates hepatocyte killing after metabolic inhibition. Am J Physiol 267:C67-74. DOI: 10.1152/ajpcell.1994.267.1.C67.
Sithara T, Arun KB, Syama HP, Reshmitha TR, Nisha P. 2017. Morin inhibits proliferation of SW480 colorectal cancer cells by inducing apoptosis mediated by reactive oxygen species formation and uncoupling of Warburg effect. Frontiers in Pharmacology 8. DOI: 10.3389/fphar.2017.00640.